Organism: Homo sapiens

Ligands in cell-cell communication lists:
- SEMA3B (Semaphorin-3B): listed by CellChatDB (via LIANA), CellChatDB v2, Cellinker (via LIANA), LIANA consensus; SEMA3 signalling; secreted signaling; PMID 27533782
- SEMA3C (Semaphorin-3C): listed by CellChatDB (via LIANA), CellChatDB v2, Cellinker (via LIANA), LIANA consensus; SEMA3 signalling; secreted signaling; PMID 27533782
- SEMA3D (Semaphorin-3D): listed by CellChatDB (via LIANA), CellChatDB v2, Cellinker (via LIANA), LIANA consensus; SEMA3 signalling; secreted signaling; PMID 27533782
- SEMA3F (Semaphorin-3F): listed by CellChatDB (via LIANA), CellChatDB v2, Cellinker (via LIANA), LIANA consensus; SEMA3 signalling; secreted signaling; PMID 27533782
- SEMA3G (Semaphorin-3G): listed by CellChatDB (via LIANA), CellChatDB v2, Cellinker (via LIANA), LIANA consensus; SEMA3 signalling; secreted signaling; PMID 27533782

Receptor: NRP2+PLXNA1